Balugrastim (USAN/INN)
KEGG drug D10310

Properties
* Formula: C3776H5918N1008O1130S49
* Exact mass: 85032.2921
* Mol weight: 85086.76
* Type: Peptide
* Sequence: DAHKSEVAHR FKDLGEENFK ALVLIAFAQY LQQCPFEDHV KLVNEVTEFA KTCVADESAE NCDKSLHTLF GDKLCTVATL RETYGEMADC CAKQEPERNE CFLQHKDDNP NLPRLVRPEV DVMCTAFHDN EETFLKKYLY EIARRHPYFY APELLFFAKR YKAAFTECCQ AADKAACLLP KLDELRDEGK ASSAKQRLKC ASLQKFGERA FKAWAVARLS QRFPKAEFAE VSKLVTDLTK VHTECCHGDL LECADDRADL AKYICENQDS ISSKLKECCE KPLLEKSHCI AEVENDEMPA DLPSLAADFV ESKDVCKNYA EAKDVFLGMF LYEYARRHPD YSVVLLLRLA KTYETTLEKC CAAADPHECY AKVFDEFKPL VEEPQNLIKQ NCELFEQLGE YKFQNALLVR YTKKVPQVST PTLVEVSRNL GKVGSKCCKH PEAKRMPCAE DYLSVVLNQL CVLHEKTPVS DRVTKCCTES LVNRRPCFSA LEVDETYVPK EFNAETFTFH ADICTLSEKE RQIKKQTALV ELVKHKPKAT KEQLKAVMDD FAAFVEKCCK ADDKETCFAE EGKKLVAASQ AALGLTPLGP ASSLPQSFLL KCLEQVRKIQ GDGAALQEKL CATYKLCHPE ELVLLGHSLG IPWAPLSSCP SQALQLAGCL SQLHSGLFLY QGLLQALEGI SPELGPTLDT LQLDVADFAT TIWQQMEELG MAPALQPTQG AMPAFASAFQ RRAGGVLVAS HLQSFLEVSY RVLRHLAQP (Disulfide bridge: 53-62, 75-91, 90-101, 124-169, 168-177, 200-246, 245-253, 265-279, 278-289, 316-361, 360-369, 392-438, 437-448, 461-477, 476-487, 514-559, 558-567, 621-627 649-659)

Efficacy
* Antineutropenic, Granulocyte colony stimulating factor (G-CSF)

Targets
* CSF3R (GCSFR, CD114)

Pathways of the targets
* Cytokine-cytokine receptor interaction (hsa04060)
* PI3K-Akt signaling pathway (hsa04151)
* JAK-STAT signaling pathway (hsa04630)
* Hematopoietic cell lineage (hsa04640)

Class
* Immunological agent
* DG01753  Colony stimulating factor
* DG01781  Granulocyte colony stimulating factor (G-CSF)

Classification
* Anatomical Therapeutic Chemical (ATC) classification > L ANTINEOPLASTIC AND IMMUNOMODULATING AGENTS > L03 IMMUNOSTIMULANTS > L03A IMMUNOSTIMULANTS > L03AA Colony stimulating factors > L03AA15 Balugrastim
* Drug groups > Immunological agent > DG01753  Colony stimulating factor > DG01781  Granulocyte colony stimulating factor (G-CSF)
* Target-based classification of drugs > Cytokines and receptors > Cytokine receptors > CSF and other factor receptors > CSF3R (GCSFR, CD114)

Comment
* Treatment of chemotherapy-associated neutropenia
* ATC code: L03AA15

Cross-references
* CAS: 527698-09-5
* PubChem: 163312340
